Reaction: UDP-N-acetyl-alpha-D-galactosamine (MNXM1100890) + POLYPEPTIDE (MNXM733331) = UDP (MNXM1102128) + N-Acetyl-alpha-D-galactosaminyl-polypeptide (MNXM7559)
Not balanced or not checked.
Compounds:
- UDP-N-acetyl-alpha-D-galactosamine (MNXM1100890; chebi:67138), C17H25N3O17P2, charge -2, SMILES CC(=O)N[C@H]1[C@@H](OP(=O)([O-])OP(=O)([O-])OC[C@H]2O[C@@H](N3C=CC(=O)NC3=O)[C@H](O)[C@@H]2O)O[C@H](CO)[C@H](O)[C@@H]1O
- POLYPEPTIDE (MNXM733331; seedM:cpd27803)
- UDP (MNXM1102128; chebi:58223), C9H11N2O12P2, charge -3, SMILES O=C1C=CN([C@@H]2O[C@H](COP(=O)([O-])OP(=O)([O-])[O-])[C@@H](O)[C@H]2O)C(=O)N1
- N-Acetyl-alpha-D-galactosaminyl-polypeptide (MNXM7559; keggC:C04387), C8H14NO6*, charge 0, SMILES [*]O[C@H]1O[C@H](CO)[C@H](O)[C@H](O)[C@H]1NC(C)=O

The same reaction in each source database:
- ModelSEED: UDP-N-acetyl-D-galactosamine + POLYPEPTIDE = UDP + N-ACETYL-D-GALACTOSAMINYL-POLYPEPTIDE

Names: polypeptide-N-acetylgalactosamine transferase; 2.4.1.41-RXN.c; UDP-GalNAc:polypeptide N-acetylgalactosaminyl transferase; UDP-GalNAc:polypeptide N-acetylgalactosaminyltransferase; UDP-N-acetyl-D-galactosamine:polypeptide N-acetylgalactosaminyl-transferase; UDP-N-acetyl-alpha-D-galactosamine:polypeptide N-acetylgalactosaminyltransferase; UDP-N-acetylgalactosamine-glycoprotein N-acetylgalactosaminyltransferase; UDP-N-acetylgalactosamine-protein N-acetylgalactosaminyltransferase; UDP-N-acetylgalactosamine:kappa-casein polypeptide N-acetylgalactosaminyltransferase; UDP-N-acetylgalactosamine:polypeptide N-acetylgalactosaminyltransferase; UDP-N-acetylgalactosamine:protein N-acetylgalactosaminyl transferase; UDP-acetylgalactosamine-glycoprotein acetylgalactosaminyltransferase; UDP-acetylgalactosamine:peptide-N-galactosaminyltransferase; glycoprotein acetylgalactosaminyltransferase; polypeptide N-acetylgalactosaminyltransferase; ppGalNAc-T; protein-UDP acetylgalactosaminyltransferase; uridine diphosphoacetylgalactosamine-glycoprotein acetylgalactosaminyltransferase
EC numbers: 2.4.1.41 (polypeptide N-acetylgalactosaminyltransferase)
Source identifiers: ModelSEED rxn17596
MetaNetX MNXR174136
